nickel nitrilotriacetic acid
Homo sapiens, Comparative Toxicogenomics Database, MeSH C088321

Interactions in context:
- HSP90AB1 protein binds to nickel nitrilotriacetic acid (PMID 29355601)
